Bag3 (MGI:MGI:1352493)
GO-CAM causal activity model. Organism: Mus musculus.

Annotated activities:
- Bag3 has adenyl-nucleotide exchange factor activity [sequence orthology: PMID 20060297]
- Bag3 acts causally upstream of or within extrinsic apoptotic signaling pathway via death domain receptors [sequence orthology: PMID 10597216]
- Bag3 acts causally upstream of or within negative regulation of striated muscle cell apoptotic process [mutant phenotype: PMID 16936253]
- Bag3 acts causally upstream of or within cellular response to mechanical stimulus (occurs in skeletal muscle tissue) [mutant phenotype: PMID 16936253]
- Bag3 acts causally upstream of or within cellular response to mechanical stimulus (occurs in cardiac muscle tissue) [mutant phenotype: PMID 16936253]
- Bag3 acts causally upstream of or within extrinsic apoptotic signaling pathway in absence of ligand [direct assay: PMID 11527400]
- Bag3 acts causally upstream of or within protein stabilization [mutant phenotype: PMID 20884878]
- Bag3 has protein binding; input Hspa8 [physical interaction: PMID 20060297]
- Bag3 has protein binding; input Hspa1b [physical interaction: PMID 11527400]
- Bag3 has protein binding; input Hspb8 [physical interaction: PMID 11591653, PMID 20060297]
- Bag3 has protein-containing complex binding [direct assay: PMID 20884878]
Other statements:
- Bag3 (located in Z disc (part of soleus)) [direct assay: PMID 20060297]
- Bag3 (located in Z disc (part of striated muscle tissue)) [direct assay: PMID 16936253]
- Bag3 (located in cytosol) [sequence orthology: PMID 10597216]